A biochemical reaction

Equation:
NADP+ + Nicotinate <=> Nicotinamide + Nicotinic acid adenine dinucleotide phosphate

Compounds:
- NADP+ (C00006, C21H29N7O17P3)
- Nicotinamide (C00153, C6H6N2O)
- Nicotinate (C00253, C6H5NO2)
- Nicotinic acid adenine dinucleotide phosphate (C13051, C21H28N6O18P3)

Substrate-product pairs:
- NADP+ / Nicotinamide (RC00033)
- Nicotinate / Nicotinic acid adenine dinucleotide phosphate (RC00033)

Pathways:
- Nicotinate and nicotinamide metabolism (map00760)

Name of this reaction: NADP+:nicotinate ADP-ribosyltransferase
KEGG reaction R00119

Enzymes:
- 2'-phospho-ADP-ribosyl cyclase/2'-phospho-cyclic-ADP-ribose transferase (EC 2.4.99.20)

Orthologs:
- ADP-ribosyl cyclase 1 (CD38, K01242): human BST1, CD38
- ADP-ribosyl cyclase 2 (BST1, CD157, K18152): human BST1

Cross-references:
- RHEA: 19852 38602
